Possible Homo sapiens genes, matched automatically to the figure's text: STAT3, BAX, CCND1

Caption: Diagram of the mechanism of salidroside-induced apoptosis, cell cycle arrest and suppressed invasion of osteosarcoma cells via inhibition of the JAK2/STAT3 signaling pathway. Bcl-2, B-cell lymphoma 2; Bax, Bcl-2-associated X protein; JAK, Janus kinase; MMP, matrix metalloproteinase; STAT3, signal transducer and activator of transcription 3.
Paper: Salidroside suppresses the growth and invasion of human osteosarcoma cell lines MG63 and U2OS in vitro by inhibiting the JAK2/STAT3 signaling pathway. Lintuo Huang, et al. Int J Oncol. 2019 Jun;54(6):1969-1980. PMC6521935, F7
Pathway figure: Mechanism of salidroside-induced apoptosis, cell cycle arrest and suppressed invasion of osteosarcoma cells via inhibition of the JAK2/STAT3 signaling pathway
